OXCT1-AS1 (Homo sapiens): relations recorded in Comparative Toxicogenomics Database

OXCT1-AS1 is affected by 17beta-estradiol [PMID 31614463].